C1 Metabolic Cycle: biotransformation pathway (enviPath, EAWAG-BBD)

Methane, also known as natural gas, is produced biologically from carbon dioxide by a series of 2-electron reductions in a process known as methanogenesis. It is estimated that 1015g methane is produced annually by methanogenic bacteria, or methanogens, worldwide. Methanogens are strictly anaerobic and produce methane in environments such as sediments, rice paddies and the guts of ruminant organisms. In some environments, such as lakes, it has been observed that 90% of biogenic methane is oxidized before reaching the atmosphere. Methane is biologically oxidized in aerobic environments, such as the upper regions of lakes, by a series of 2-electron oxidation reactions known collectively as methanotrophic metabolism, or methanotrophy. The environmental coupling of methanogenesis and methanotrophy leads to a high turnover global cycle of C1 compounds. C1 fragments from many sources are metabolized by disparate bacteria and ultimately feed into the global C1 cycle shown below. EAWAG-BBD pathways frequently produce C1 compounds. Links to many of them are found at the bottom of C1 compound pages.